Reaction: naphthalene (MNXM1363334) + H(+) (MNXM1) + O2 (MNXM735438) + NADPH (MNXM738702) = (1S,2R)-naphthalene 1,2-oxide (MNXM2885) + NADP(+) (MNXM5) + H2O (WATER)
Mass and charge balanced.
Compounds:
- naphthalene (MNXM1363334; chebi:16482), C10H8, charge 0, SMILES C1=CC=C2C=CC=CC2=C1
- H(+) (MNXM1; mnx:PROTON), H, charge 1, SMILES [H+]
- O2 (MNXM735438; chebi:15379), O2, charge 0, SMILES O=O
- NADPH (MNXM738702; chebi:57783), C21H26N7O17P3, charge -4, SMILES NC(=O)C1=CN([C@@H]2O[C@H](COP(=O)([O-])OP(=O)([O-])OC[C@H]3O[C@@H](N4C=NC5=C4N=CN=C5N)[C@H](OP(=O)([O-])[O-])[C@@H]3O)[C@@H](O)[C@H]2O)C=CC1
- (1S,2R)-naphthalene 1,2-oxide (MNXM2885; chebi:34001), C10H8O, charge 0, SMILES C1=CC=C2C(=C1)C=C[C@H]1O[C@@H]21
- NADP(+) (MNXM5; chebi:58349), C21H25N7O17P3, charge -3, SMILES NC(=O)C1=CC=C[N+]([C@@H]2O[C@H](COP(=O)([O-])OP(=O)([O-])OC[C@H]3O[C@@H](N4C=NC5=C4N=CN=C5N)[C@H](OP(=O)([O-])[O-])[C@@H]3O)[C@@H](O)[C@H]2O)=C1
- H2O (WATER; mnx:WATER), H2O, charge 0, SMILES [H]O[H]

The same reaction in each source database:
- KEGG: Naphthalene + NADPH + Oxygen + H+ <=> (1S,2R)-Naphthalene 1,2-oxide + NADP+ + H2O
- ModelSEED: NADPH + O2 + H+ + Naphthalene = H2O + NADP + (1S,2R)-Naphthalene epoxide
- VMH: O2 + h + Nicotinamide adenine dinucleotide phosphate - reduced + naphthalene => Water + Nicotinamide adenine dinucleotide phosphate + (1S,2R)-Naphthalene 1,2-Oxide

Names: naphthalene,NADPH:oxygen oxidoreductase (RH-hydroxylating or -epoxidizing); Naphthalene, NADPH:oxygen oxidoreductase (RH-hydroxylating or -epoxidizing); -epoxidizing); Naphthalene, NADPH:oxygen oxidoreductase (RH-hydroxylating or; R07001; unspecific monooxygenase
EC numbers: 1.14.14.-; 1.14.14.1 (unspecific monooxygenase)
Source identifiers: KEGG R07001, ModelSEED rxn04808, VMH HMR_7002
MetaNetX MNXR110714
